3-ketoacyl-CoA reductase (IFA38, YBR159W, UniProt P38286); also called 3-ketoreductase, KAR, Microsomal beta-keto-reductase

Organism: Saccharomyces cerevisiae S288C
EC: 1.1.1.330
Location: Endoplasmic reticulum membrane; Single-pass membrane protein (Potential)
General function: Involved in oxidoreductase activity
Specific function: Component of the microsomal membrane bound fatty acid elongation system, which produces the 26-carbon very long-chain fatty acids (VLCFA) from palmitate. Catalyzes the reduction of the 3-ketoacyl-CoA intermediate that is formed in each cycle of fatty acid elongation. VLCFAs serve as precursors for ceramide and sphingolipids

Reactions:
NADPH + hydron + 3-oxoicosanoyl-CoA <=> NADP + 3-hydroxyicosanoyl-CoA
NADPH + hydron + 3-oxodocosanoyl-CoA <=> NADP + 3-hydroxydocosanoyl-CoA
3-oxotetracosanoyl-CoA + NADPH + hydron <=> NADP + 3-hydroxytetracosanoyl-CoA
NADPH + hydron + 3-oxohexacosanoyl-CoA <=> NADP + (S)-3-hydroxyhexacosanoyl-CoA
NADPH + hydron + 3-oxopalmitoyl-CoA <=> NADP + (S)-3-hydroxypalmitoyl-CoA

Metabolites:
NADPH; NADP; (S)-3-hydroxypalmitoyl-CoA; 3-hydroxyoctadecanoyl-CoA; (S)-3-hydroxytetradecanoyl-CoA; 3-oxopalmitoyl-CoA; 3-oxooctadecanoyl-CoA; 3-oxotetradecanoyl-CoA; 3-hydroxyicosanoyl-CoA; 3-oxoicosanoyl-CoA; 3-oxodocosanoyl-CoA; 3-hydroxydocosanoyl-CoA; 3-oxotetracosanoyl-CoA; 3-hydroxytetracosanoyl-CoA; hydron; (S)-3-hydroxyhexacosanoyl-CoA; 3-oxohexacosanoyl-CoA

Gene Ontology:
Function: catalytic activity; binding; oxidoreductase activity
Process: metabolic process; oxidation reduction

References:
PMID 7813418, PMID 17322287, PMID 11792704, PMID 12087109, PMID 12684876, PMID 14562095, PMID 14562106, PMID 18407956